DeoR family transcriptional regulator, suf operon transcriptional repressor
KEGG ortholog K09012
Symbol: sufR

Genes in model organisms:
* Synechocystis sp. PCC 6803: sll0088
